Reaction: UDP + oleanolate 3-beta-D-glucuronoside-(3,1)-galactoside-28-glucoside + 2 H(+) = UDP-alpha-D-galactose + Chikusetsusaponin-IVa
Mass and charge balanced.

The same reaction in each source database:
- ModelSEED: UDP-galactose + oleanolate 3-beta-D-glucuronoside-28-glucoside = UDP + oleanolate 3-beta-D-glucuronoside-(3,1)-galactoside-28-glucoside
- ModelSEED: oleanolate 3-beta-D-glucuronoside-28-glucoside + UDP-D-galactopyranose = UDP + oleanolate 3-beta-D-glucuronoside-(3,1)-galactoside-28-glucoside

Names: RXN-9004.c
EC numbers: 2.4.1.-
Source identifiers: ModelSEED rxn25292, ModelSEED rxn46345
MetaNetX MNXR197149
